Organism: Homo sapiens
Source: DisGeNet, disease

Members (5):
- COL17A1, ITGB4, LAMA3, LAMB3, LAMC2

Category: Adult junctional epidermolysis bullosa (disorder)